Isopentenyl diphosphate biosynthesis via DXP pathway in Rhizobium etli (strain CIAT 652)

Class: Isoprenoid biosynthesis

Sub-pathway: isopentenyl diphosphate from 1-deoxy-D-xylulose 5-phosphate
Step 1 of 6: 1-deoxy-D-xylulose 5-phosphate reductoisomerase, gene dxr (RHECIAT_CH0004120), UniProt B3PQ37, EC 1.1.1.267
  1-deoxy-D-xylulose 5-phosphate + NADPH + H(+) => 2-C-methyl-D-erythritol 4-phosphate + NADP(+) [RHEA:13717]
  Cofactors: Mg(2+), Mn(2+)
  Evidence for the pathway: by sequence model
Step 2 of 6: Bifunctional enzyme IspD/IspF, gene ispDF (RHECIAT_CH0002043), UniProt B3PYS4, EC 2.7.7.60, 4.6.1.12
  2-C-methyl-D-erythritol 4-phosphate + CTP + H(+) = 4-CDP-2-C-methyl-D-erythritol + diphosphate [RHEA:13429]
  4-CDP-2-C-methyl-D-erythritol 2-phosphate = 2-C-methyl-D-erythritol 2,4-cyclic diphosphate + CMP [RHEA:23864]
  Cofactors: a divalent metal cation
  Function: Bifunctional enzyme that catalyzes the formation of 4-diphosphocytidyl-2-C-methyl-D-erythritol from CTP and 2-C-methyl-D-erythritol 4-phosphate (MEP) (IspD), and catalyzes the conversion of 4-diphosphocytidyl-2-C-methyl-D-erythritol 2-phosphate (CDP-ME2P) to 2-C-methyl-D-erythritol 2,4-cyclodiphosphate (ME-CPP) with a corresponding release of cytidine 5-monophosphate (CMP) (IspF).
  Evidence for the pathway: by sequence model
Step 3 of 6: 4-diphosphocytidyl-2-C-methyl-D-erythritol kinase, gene ispE (RHECIAT_CH0000963), UniProt B3PRG5, EC 2.7.1.148
  4-CDP-2-C-methyl-D-erythritol + ATP = 4-CDP-2-C-methyl-D-erythritol 2-phosphate + ADP + H(+) [RHEA:18437]
  Function: Catalyzes the phosphorylation of the position 2 hydroxy group of 4-diphosphocytidyl-2C-methyl-D-erythritol.
  Evidence for the pathway: by sequence model
Step 4 of 6: Bifunctional enzyme IspD/IspF, gene ispDF (RHECIAT_CH0002043), UniProt B3PYS4, EC 2.7.7.60, 4.6.1.12
  2-C-methyl-D-erythritol 4-phosphate + CTP + H(+) = 4-CDP-2-C-methyl-D-erythritol + diphosphate [RHEA:13429]
  4-CDP-2-C-methyl-D-erythritol 2-phosphate = 2-C-methyl-D-erythritol 2,4-cyclic diphosphate + CMP [RHEA:23864]
  Cofactors: a divalent metal cation
  Evidence for the pathway: by sequence model
Step 5 of 6: 4-hydroxy-3-methylbut-2-en-1-yl diphosphate synthase (flavodoxin), gene ispG (RHECIAT_CH0004297), UniProt B3PR71, EC 1.17.7.3
  (2E)-4-hydroxy-3-methylbut-2-enyl diphosphate + oxidized [flavodoxin] + H2O + 2 H(+) = 2-C-methyl-D-erythritol 2,4-cyclic diphosphate + reduced [flavodoxin] [RHEA:43604]
  Cofactors: [4Fe-4S] cluster
  Evidence for the pathway: by sequence model
Step 6 of 6: 4-hydroxy-3-methylbut-2-enyl diphosphate reductase, gene ispH (RHECIAT_CH0001056), UniProt B3PSB9, EC 1.17.7.4
  isopentenyl diphosphate + 2 oxidized [2Fe-2S]-[ferredoxin] + H2O = (2E)-4-hydroxy-3-methylbut-2-enyl diphosphate + 2 reduced [2Fe-2S]-[ferredoxin] + 2 H(+) [RHEA:24488]
  dimethylallyl diphosphate + 2 oxidized [2Fe-2S]-[ferredoxin] + H2O = (2E)-4-hydroxy-3-methylbut-2-enyl diphosphate + 2 reduced [2Fe-2S]-[ferredoxin] + 2 H(+) [RHEA:24825]
  Cofactors: [4Fe-4S] cluster
  Function: Catalyzes the conversion of 1-hydroxy-2-methyl-2-(E)-butenyl 4-diphosphate (HMBPP) into a mixture of isopentenyl diphosphate (IPP) and dimethylallyl diphosphate (DMAPP). Acts in the terminal step of the DOXP/MEP pathway for isoprenoid precursor biosynthesis.
  Evidence for the pathway: by sequence model
